MNXR200800: reaction in the MetaNetX namespace

Reaction: S-adenosyl-L-homocysteine + H(+) + (-)-voacangine = S-adenosyl-L-methionine + (-)-10-hydroxycoronaridine
Mass and charge balanced.

The same reaction in each source database:
- Rhea 63248: (-)-10-hydroxycoronaridine + S-adenosyl-L-methionine = (-)-voacangine + S-adenosyl-L-homocysteine + H(+)
